Possible Homo sapiens genes, matched automatically to the figure's text: EGFR, IRS1, MTOR, CDK4, CCND1, CDK6, BMP4, CDK2

Caption: Signaling pathways associated with tumorigenesis and combined treatments that alleviate drug resistance. Pharmaceutical CDK4/6 inhibitors palbociclib, ribociclib, and abemaciclib directly inhibit CDK4/6 activity. Moreover, the upstream mitogenic forces, including the canonical RAS-RAF-MEK-ERK pathway, heightened activity of the HER2-PI3K-AKT-mTOR axis, increase the cyclin D1 levels, activating CDK4/6 and promoting cellular progression to the S phase. Because of this foundation, PI3K, mTOR and MEK inhibitors induce synergistic anti-proliferative and pro-apoptotic effects, which lead to more durable cell cycle arrest and a delay to the onset of resistance. The Aromatase Inhibitors (AI), which inhibit the transformation of androgen into estradiol, thereby suppress breast cancer cell growth. Selective estrogen receptor modulator (SERM) and selective estrogen receptor downregulator (SERD) can affect estrogen receptors to produce the same inhibitory effect on tumor cells. ALT can keep p27 in a non-phosphorylated state, which is a stable form, and reduce both CDK2 and CDK4 activity. BMP4 and Fangchinoline can upregulate p21. Fangchinoline not only increases the level of CKIs (p21 and p27), but also inhibits cyclin D1/D3/E and CDK2/4/6. The ALT, BMP4 and Fangchinoline are still under preclinical study. In addition, clinical studies on the combination of CDK4/6 inhibitors with anti-HER2 therapy and immunotherapy are under way.
Paper: Cyclin-Dependent Kinases 4/6 Inhibitors in Breast Cancer: Current Status, Resistance, and Combination Strategies. Ying Niu, et al. J Cancer. 2019;10(22):5504-5517. PMC6775706, F2
Pathway figure: Signaling pathways associated with tumorigenesis and combined treatments that alleviate drug resistance
